Organism: Deinococcus deserti VCD115
Source: RegPrecise 3
Regulator type: RNA regulatory element
Size: 1 genes in 1 operons
Method: comparative genomics reconstruction; positions are relative to the first gene's start codon

Regulated operons:
- ribD. Element: CAGCTTCCTTCGGGG... at -306 (score 27.6). Genes: ribD (Deide_02270): Diaminohydroxyphosphoribosylaminopyrimidine deaminase (EC 3.5.4.26) / 5-amino-6-(5-phosphoribosylamino)uracil reductase (EC 1.1.1.193).

Regulon: FMN regulon
Biological process: Riboflavin biosynthesis
Effector: Flavin mononucleotide
Regulator family: RF00050
Regulog: FMN - Deinococcus-Thermus
